MITF: innate immunity interactions
Curated in InnateDB. Organism: Homo sapiens.

- CTNNB1 physically interacts with MITF (physical interaction). coimmunoprecipitation, melanoma cell line, PMID 17000761
- Complex of 3 interactors (physical interaction; TYR dna). chromatin immunoprecipitation assays, melanoma cell line, PMID 17000761
- Complex of 3 interactors (physical interaction; TYRP1 dna). chromatin immunoprecipitation assays, melanoma cell line, PMID 17000761
- LEF1 interacts with MITF (physical association). pull down, fibroblast, kidney, PMID 12048204; pull down, fibroblast, kidney, PMID 12032083; affinity chromatography technology, PMID 12032083
- LEF1 interacts with MITF (physical association; MITF dna). pull down, fibroblast, kidney, PMID 12048204; pull down, fibroblast, kidney, PMID 12032083; affinity chromatography technology, PMID 12032083
- LEF1 interacts with MITF (transcriptional regulation; MITF dna). electrophoretic mobility shift assay, melanoma cell, PMID 12048204
- LEF1 physically interacts with MITF (physical interaction). chromatin immunoprecipitation assays, melanoma cell line, PMID 15024079
- MITF interacts with HOXB4 (physical association; HOXB4 dna). electrophoretic mobility supershift assay, lymphocyte, chronic myeloid leukemia cell line, PMID 11085749